Myo-inositol degradation into D-glucuronate in Mus musculus (Mouse)

Class: Polyol metabolism

Sub-pathway: D-glucuronate from myo-inositol
Step 1 of 1: Inositol oxygenase, gene Miox, UniProt Q9QXN5, EC 1.13.99.1
  myo-inositol + O2 = D-glucuronate + H2O + H(+) [RHEA:23696]
  Cofactors: Fe cation
  Location: Cytoplasm
